Curated chemical-gene interactions, Comparative Toxicogenomics Database
Organism: Mus musculus

The compound analog affects the expression of mRNA:
- Actg2, Akt2, Bcl2l11, Birc5, Capn5, Casp6, Cav1, Ccl5, Ccn2, Ccnb2, Cdk1, Cdkn1a, Cdkn2b, Cdkn3, Cenpa, Col1a1, Ctsb, Cxcl12, Dgka, Dusp3, Errfi1, Fas, Gadd45a, Grb10, Gsk3b, Has2, Il6, Itga5, Itga6, Jakmip3, Mapk8ip1, Mdm2, Mmp13, Mmp3, Mtm1, Nfib, Ngef, Notch3, Ogn, Pdgfrb, Perp, Pidd1, Pik3ca, Plcg2, Plk1, Pmaip1, Ptk2, Ptn, Ptprg, Rock1, Spp1, Srf, Tbrg4, Tec, Tgfb1i1, Tgfb2, Tgfb3, Tlr4, Tnc, Trp53, Ywhaz, Zyx (PMID 21152443)

The compound analog results in decreased expression of protein:
- Egfr, Src (PMID 21152443)

Compound: pyrazolo(3,4-d)pyrimidine (MeSH C014175)
